Reaction: 3-(4-hydroxyphenyl)pyruvate (MNXM153) + L-methionine (MNXM738804) = 4-methylsulfanyl-2-oxobutanoate (MNXM276) + L-tryptophan (MNXM741553)
Not balanced or not checked.
Compounds:
- 3-(4-hydroxyphenyl)pyruvate (MNXM153; chebi:36242), C9H7O4, charge -1, SMILES O=C([O-])C(=O)CC1=CC=C(O)C=C1
- L-methionine (MNXM738804; chebi:57844), C5H11NO2S, charge 0, SMILES CSCC[C@H]([NH3+])C(=O)[O-]
- 4-methylsulfanyl-2-oxobutanoate (MNXM276; chebi:16723), C5H7O3S, charge -1, SMILES CSCCC(=O)C(=O)[O-]
- L-tryptophan (MNXM741553; chebi:57912), C11H12N2O2, charge 0, SMILES [NH3+][C@@H](CC1=CNC2=C1C=CC=C2)C(=O)[O-]

The same reaction in each source database:
- ModelSEED: L-Tryptophan + 4-methylthio 2-oxobutyrate = L-Methionine + p-hydroxyphenylpyruvate

Names: Aminotransferase; rll_28

Source identifiers: ModelSEED rxn11204
MetaNetX MNXR136555
